MNXR97291: Digalactosyl-diacylglycerol galactohydrolase (18:3(9Z,12Z,15Z)/16:0)

Reaction: D-Galactose (MNXM1364488) + Monogalactosyldiacylglycerol (1-(9Z,12Z,15Z)-octadecatrienoyl,2-hexadecanoyl, 18:3(9Z,12Z,15Z)/16:0) (MNXM146595) = Digalactosyldiacylglycerol (1-(9Z,12Z,15Z)-octadecatrienoyl,2-hexadecanoyl, 18:3(9Z,12Z,15Z)/16:0) (MNXM146558) + H2O (WATER)
Not balanced or not checked.

The same reaction in each source database:
- BiGG DGDGGH1839Z12Z15Z160 (Digalactosyl-diacylglycerol galactohydrolase (18:3(9Z,12Z,15Z)/16:0)): D-Galactose + Monogalactosyldiacylglycerol (1-(9Z,12Z,15Z)-octadecatrienoyl,2-hexadecanoyl, 18:3(9Z,12Z,15Z)/16:0) = Digalactosyldiacylglycerol (1-(9Z,12Z,15Z)-octadecatrienoyl,2-hexadecanoyl, 18:3(9Z,12Z,15Z)/16:0) + H2O H2O
